Acepromazine
Mus musculus, Comparative Toxicogenomics Database, MeSH D000075

Acepromazine results in increased activity of protein:
- Ache (PMID 29614332)
